Pathway figure: Activation of mTOR (mechanistic target of rapamycin) in rheumatic diseases
Paper: Activation of mTOR (mechanistic target of rapamycin) in rheumatic diseases. Andras Perl. Nat Rev Rheumatol. ;12(3):169-182. PMC5314913, F3

Caption: The mechanistic target of rapamycin (mTOR) pathway is functional in several types of immune cells, including T cells, B cells and macrophages, but is also present in structural cells such as fibroblasts and keratinocytes. Activation of mTOR in these cells is associated with several rheumatic diseases. AS, ankylosing spondylitis; BREG, B regulatory cell; DN, CD4/CD8-double-negative cell; CHC, chondrocyte; FLS, fibroblast-like synoviocyte; GN/IN, glomerulonephritis/interstitial nephritis; ILD, interstitial lung disease; Met, metformin; NAC, N-acetylcysteine; OA, osteoarthritis; PB, plasmablast; PC, plasma cell; PHTN, pulmonary hypertension; PsA, psoriatic arthritis; SSc, systemic sclerosis; RA, rheumatoid arthritis, RAPA, rapamycin; SLE, systemic lupus erythematosus; TFH, T folicular helper cell; TH1, T helper cell type 1; TH17, T helper cell type 17; TREG, T regulatory cell; VEC, vascular endothelial cell; VSMC, vascular smooth-muscle cell.
